S-adenosyl-L-methionine biosynthesis in Escherichia coli O8 (strain IAI1)

Class: Amino-acid biosynthesis

Sub-pathway: S-adenosyl-L-methionine from L-methionine
Step 1 of 1: S-adenosylmethionine synthase, gene metK (ECIAI1_3075), UniProt B7LYX2, EC 2.5.1.6
  L-methionine + ATP + H2O = S-adenosyl-L-methionine + phosphate + diphosphate [RHEA:21080]
  Cofactors: Mg(2+), K(+)
  Location: Cytoplasm
  Function: Catalyzes the formation of S-adenosylmethionine (AdoMet) from methionine and ATP. The overall synthetic reaction is composed of two sequential steps, AdoMet formation and the subsequent tripolyphosphate hydrolysis which occurs prior to release of AdoMet from the enzyme.
  Evidence for the pathway: by sequence model
